Organism: not recorded

## Reactions catalysed
Formiminoglutamic acid + Tetrahydrofolic acid <=> 5-Formiminotetrahydrofolic acid + L-Glutamic acid

Enzyme or complex: Glutamate formimidoyltransferase (MGC64458 protein, ftcd, UniProt Q7SYV7)